Organism: Homo sapiens
Category: Drug Action

Compounds and other labels in the diagram:
Minocycline

Pathway: Minocycline Drug Metabolism Action Pathway (PW145115)